Organism: Homo sapiens

Steps, following the curated links (steps without a link are placed after those that make their inputs):

1. SEMA4D interacts with Plexin-B1:ErbB2
Sema4D binds Plexin-B1 to induce repulsive or attractive effects in neuronal and nonneuronal cells. Plexins constitute a large family of transmembrane proteins that function as receptors for semaphorins and their interaction governs cell adhesion and migration in a variety of tissues. All B-class plexins can interact with the receptor tyrosine kinases Met and ErbB2. Upon binding of Sema4D to plexin-B1, the kinase activity of ErbB2 is increased resulting in tyrosine phosphorylation of both Plexin-B1 and ErbB2. ErbB2 has been shown to mediate Sema4D-induced growth cone collapse in hippocampal neurons by the activation of RhoA via plexinB1 and PDZRhoGEF/LARG.
Sequence alignment reveals the presence of 13 conserved tyrosine residues (highly conserved sites 1918, 1953, 2038) but the specific tyrosine residues phosphorylated in the cytoplasmic domain of plexins in response to semaphorin stimulation have not yet been identified.
Equation: Plexin-B1:ErbB2 [plasma membrane] + ATP [cytosol] + SEMA4D dimer [plasma membrane] => ADP [cytosol] + SEMA4D:ERBB2:p-Y-PLXNB1 [plasma membrane]
Enzyme or catalyst: Plexin-B1:ErbB2 [plasma membrane], protein tyrosine kinase activity (active unit: ErbB2) (EC 2.7.10.2)
Where:
  Plexin-B1:ErbB2 = complex of ErbB2, PLXNB1
  SEMA4D dimer = complex of 2 SEMA4D
  SEMA4D:ERBB2:p-Y-PLXNB1 = complex of ERBB2:p-Y-PLXNB1, SEMA4D dimer
  ERBB2:p-Y-PLXNB1 = complex of p-Y-PLXNB1, ErbB2
  p-Y-PLXNB1: with O4'-phospho-L-tyrosine
Evidence (PubMed): 18025083, 15210733
Leads to: step 2

2. LARG and PDZ-RhoGEF binds to Plexin-B1
Plexin-B1 activates RhoA and induces growth cone collapse and and cytoskeletal reorganization through Rho-specific guanine nucleotide exchange factors PDZ-RhoGEF (ARHGEF11) and leukemia-associated RhoGEF (LARG, ARHGEF12). Plexin-B1 directly interacts with PDZ-RhoGEF through its c-terminal PDZ domain binding motif. It has been suggested that Rnd1, which binds to the cytoplasmic part of plexin-B1, can promote the interaction between plexin-B1 and PDZ-RhoGEF. The PDZ domain of LARG is directly involved in the interaction with the c-terminal sequence of Plexin-B1.
Equation: SEMA4D:ERBB2:p-Y-PLXNB1:RND1 [plasma membrane] + ARHGEF11,ARHGEF12 [cytosol] => Sema4D:Plexin-B1:Rac-Rnd1:LARG/PDZ-RhoGEF [plasma membrane]
Where:
  SEMA4D:ERBB2:p-Y-PLXNB1:RND1 = complex of RND1, SEMA4D:ERBB2:p-Y-PLXNB1
  ARHGEF11,ARHGEF12 = any of ARHGEF11, ARHGEF12
  Sema4D:Plexin-B1:Rac-Rnd1:LARG/PDZ-RhoGEF = complex of SEMA4D:ERBB2:p-Y-PLXNB1:RND1, ARHGEF11,ARHGEF12
Evidence (PubMed): 12730235, 15210733, 12220504, 12196628
Leads to: step 3

3. Activation of Rho by LARG and PDZ-RhoGEF
The RhoGEFs LARG and PDZ-RhoGEF complexed with Plexin-B1 stimulate the exchange of GDP for GTP on RhoA through their DH and PH domains.
Equation: GTP [cytosol] + RhoA,B,C:GDP [plasma membrane] => GDP [cytosol] + RHOA/B/C:GTP [plasma membrane]
Enzyme or catalyst: Sema4D:Plexin-B1:Rac-Rnd1:LARG/PDZ-RhoGEF [plasma membrane], guanyl-nucleotide exchange factor activity (active unit: ARHGEF11,ARHGEF12)
Where:
  RhoA,B,C:GDP = complex of RHOA/B/C, GDP
  RHOA/B/C = any of RhoA, RhoB, RhoC
  RHOA/B/C:GTP = complex of RHOA/B/C, GTP
Evidence (PubMed): 12730235, 15210733, 12220504
Leads to: step 4

4. ROCK activation by RHO
ROCKs are primarily known as downstream effectors of RHO, but they can also be activated by arachidonic acid, which binds to the pleckstrin homology domain, releasing an autoinhibitory loop within ROCK and allowing catalytic activity (Araki et al. 2001). Proteolytic cleavage at the C-terminus by caspase-3 and granzyme B also activates ROCK1 and ROCK2, causing plasma membrane blebbing during apoptosis (Coleman et al. 2001, Sebbagh et al. 2005). Multiple targets of ROCK contribute to the stabilization of actin filaments and the generation of actin-myosin contractile force.
Equation: ROCK1,ROCK2 [cytosol] + RHOA/B/C:GTP [plasma membrane] => Activated ROCK:RhoA/B/C:GTP [plasma membrane]
Inhibitors (-): ROCK1,ROCK2:ROCKi [cytosol]
Where:
  ROCK1,ROCK2 = any of Rock1, ROCK2
  Activated ROCK:RhoA/B/C:GTP = complex of ROCK1,ROCK2, RHOA/B/C:GTP
  ROCK1,ROCK2:ROCKi = complex of ROCK1,ROCK2, ROCKi
  ROCKi = any of ripasudil, netarsudil
  ripasudil = ripasudil [Guide to Pharmacology:10423]
  netarsudil = netarsudil [Guide to Pharmacology:9322]
Evidence (PubMed): 11294240, 11283606, 15699075, 9920927, 8816443, 12778124, 8617235
Follows, from another pathway: VAV2 is a GEF for Rho/Rac family kinases; VAV3 is a GEF for Rho/Rac family kinases; GEFs activate RhoA,B,C
Leads to: step 5, step 6
Leads on, in another pathway, to: Myosin phosphatase inactivation by ROCK

5. Myosin regulatory light chain phosphorylation by ROCK
Nonmuscle myosin II (NMM2) is an actin-based motor protein that plays a crucial role in a variety of cellular processes, including smooth muscle contraction, cell migration, polarity formation, and cytokinesis. NMM2 consists of two myosin heavy chains encoded by MYH9, MYH10, MYH14 (NMHC-IIA, B and C) or MYH11, two copies of MYL6 essential light chain protein, and two regulatory light chains (MRLCs), MYL9 and MYL12B. Myosin II activity is stimulated by phosphorylation of MRLC. Diphosphorylation at Thr-19 and Ser-20 (commonly referred in the literature as Thr-18 and Ser-19) increases both actin-activated Mg2+ ATPase activity and the stability of myosin II filaments; monophosphorylation at Ser-20 is less effective (Ikebe and Hartshorne 1985, Ikebe et al. 1988). Kinases responsible for the phosphorylation include myosin light chain kinase (MLCK), ROCK kinase, citron kinase, myotonic dystrophy kinase-related CDC42-binding protein kinase, and Zipper-interacting protein (ZIP) kinase. ROCK activity has been shown to regulate MRLC phosphorylation by directly mono- or diphosphorylating MRLC (Amano et al., 1996, Ueda et al., 2002, Watanabe et al. 2007).
Equation: Smooth muscle/non-muscle myosin II + ATP => p-T19,S20-MRLC-smooth muscle/non-muscle myosin II + ADP
Compartment: cytosol
Enzyme or catalyst: Activated ROCK:RhoA/B/C:GTP [plasma membrane], protein serine/threonine kinase activity (EC 2.7.11.-)
Where:
  Smooth muscle/non-muscle myosin II = complex of 2 Smooth muscle/non-muscle myosin 2 regulatory light chains, 2 MYL6, 2 Smooth muscle/non-muscle myosin 2 heavy chains
  Smooth muscle/non-muscle myosin 2 regulatory light chains = any of MYL9, MYL12B
  Smooth muscle/non-muscle myosin 2 heavy chains = any of MYH10, MYH14, MYH9, MYH11
  p-T19,S20-MRLC-smooth muscle/non-muscle myosin II = complex of 2 MYL6, 2 Smooth muscle/non-muscle myosin 2 heavy chains, 2 Phosphorylated smooth muscle/non-muscle myosin 2 regulatory light chains
  Phosphorylated smooth muscle/non-muscle myosin 2 regulatory light chains = any of p-T19,S20-MYL12B, p-MYL9
  p-T19,S20-MYL12B: with O-phospho-L-serine at 20, O-phospho-L-threonine at 19
  p-MYL9: with O-phospho-L-serine at 20, O-phospho-L-threonine at 19
Evidence (PubMed): 3839510, 12778124, 8702756, 17151359, 2966156, 12185584
Leads on, in another pathway, to: Myosin phosphatase dephosphorylates myosin regulatory light chain

6. LIM kinase phosphorylation by ROCK
LIM kinases are serine protein kinases with a unique combination of two N-terminal LIM motifs, a central PDZ domain, and a C-terminal protein kinase domain. ROCK1 and ROCK2 phosphorylate and activate LIM kinases LIMK1 and LIMK2 at Thr508 and Thr505, respectively (Ohashi et al. 2000, Sumi et al. 2001). These threonine residues lay within the activation loop of the kinase domain. LIMKs phosphorylate and inactivate cofilin, an actin depolymerizing factor, resulting in stabilization of the actin cytoskeleton (Pandey et al. 2006).
Equation: LIM Kinases + ATP => ADP + p-LIMK
Compartment: cytosol
Enzyme or catalyst: Activated ROCK:RhoA/B/C:GTP [plasma membrane], protein serine/threonine kinase activity (EC 2.7.11.-)
Where:
  LIM Kinases = any of LIMK1, LIMK2
  p-LIMK = any of p-T508-LIMK1, p-T505-LIMK2
  p-T508-LIMK1: with O-phospho-L-threonine at 508
  p-T505-LIMK2: with O-phospho-L-threonine at 505
Evidence (PubMed): 10652353, 12778124, 16219803, 11018042

7. ROCK1,2 bind ROCKi
Ripasudil (Glanatec), as its hydrochloride hydrate (K-115), is a specifc Rho-associated coiled-coil containing protein kinase (ROCK) inhibitor (ROCKi) used for the treatment of glaucoma and ocular hypertension in Japan (Garnock-Jones 2014). Netarsudil is a USA-approved ROCKi used to treat glaucoma and ocular hypertenstion (Sturdivant et al. 2016, Tanna & Johnson 2018).
Equation: ROCK1,ROCK2 + ROCKi => ROCK1,ROCK2:ROCKi
Compartment: cytosol
Evidence (PubMed): 25414122, 27072905, 30007591

Genes (20): ARHGEF11, ARHGEF12, ERBB2, LIMK1, LIMK2, MYH10, MYH11, MYH14, MYH9, MYL12B, MYL6, MYL9, PLXNB1, RHOA, RHOB, RHOC, RND1, ROCK1, ROCK2, SEMA4D

Pathway: Sema4D induced cell migration and growth-cone collapse
Reactome R-HSA-416572

Parent pathway: Sema4D in semaphorin signaling

Sema4D-mediated attraction of endothelial cells requires Rho, but not R-Ras, signaling. Sema4D-mediated plexinB1 activation activates Rho and its downstream effector ROCK. ROCK then phosphorylates MLC to induce actomyosin stress fiber contraction and to direct the assembly of focal adhesion complexes and integrin-mediated adhesion.
Evidence (PubMed): 15818466, 15210733, 18374575, 12220504